# The Dipeptidyl-aminopeptidase-like Protein 6 beta subunit of Kv4 channels (DPP6) Family (TC 8.A.51)

Transporter Classification Database family. Class 8: Accessory Factors Involved in Transport; subclass 8.A: Auxiliary transport proteins. Superfamily: Hydrolase Superfamily.

Auxiliary beta-subunits dictate the physiological properties of voltage-gated K+ (KV) channels in excitable tissues. The dipeptidyl-aminopeptidase-like protein 6 (DPP6) is a specific β-subunit of neuronal KV4 channels, which may promote gating through interactions between the single transmembrane segment of DPP6 and the channel's voltage sensing domain (VSD) (Maffie and Rudy 2008). A combination of gating current measurements and protein biochemistry (in-vitro translation and co- immunoprecipitations) revealed preferential physical interaction between the isolated KV4.2-VSD and DPP6 (Dougherty et al. 2009). Significantly weaker interactions were detected between DPP6 and KV1.3 channels or the KV4.2 pore domain (McNicholas et al. 2009). More efficient gating charge movement resulting from a direct interaction between DPP6 and the KV4.2-VSD is unique among the known actions of KV channel beta-subunits. Thus. the modular VSD of a KV channel can be directly regulated by transmembrane protein-protein interactions involving an extrinsic β-subunit. Understanding these interactions may shed light on the pathophysiology of recently identified human disorders associated with mutations affecting the dpp6 gene. Loss of DPP6 influences neuronal excitability and promotes neurodegnerative dementia (Cacace et al. 2019).